Target: SART3
Organism: Homo sapiens
Identifier: Q15020
Protein name: Spliceosome associated factor 3, U4/U6 recycling protein

Regulation collected from pathway and interaction resources:
- ATM (Serine-protein kinase ATM) acts on SART3 [SPIKE; PMID 17525332]
- Signalling regulators without a cited paper, each activates SART3: DYRK4 [PhosphoNetworks, Wang]; PAK6 [Wang]
- MYC (Myc proto-oncogene protein) induces transcription of SART3 [ExTRI, TRRUST, DoRothEA confidence D; PMID 21447833, 23088399]
- AR (Androgen receptor) regulates transcription of SART3 [HTRIdb; PMID 20610535]
- Binding partners, no direction known: AR [HPRD, SPIKE; PMID 15031286, 16713569]; COIL [HINT, HPRD, IntAct, SPIKE; PMID 33961781, 16713569]; KPNA2 [HINT, Lit-BM-17; PMID 27060135, 33961781, 21988832]; LSM7 [HINT, Lit-BM-17; PMID 15452143, 19615732, 33961781]; MEGF10 [HPRD, SPIKE; PMID 12421765, 17145710]; PRPF3 [HINT, HPRD, Lit-BM-17, SPIKE; PMID 12374753, 15314151, 15452143, 19615732, 20595234, 33961781, 16713569]; PRPF4 [HINT, Lit-BM-17; PMID 15452143, 19615732, 26496610, 33961781]; RNPS1 [HPRD, IntAct, Lit-BM-17, SPIKE; PMID 11477570, 27990632, 16713569]; SART3 [HINT, Lit-BM-17; PMID 27060135, 27255711]; SNRPB [HINT, IntAct, SPIKE; PMID 17353931, 33961781, 35271311]; USP15 [HINT, Lit-BM-17; PMID 24526689, 27060135, 27255711, 28088760, 31330151, 33961781, 19615732, 24984263]; USP4 [HINT, Lit-BM-17; PMID 20595234, 23022198, 27060135, 28088760, 33961781, 19615732, 27990632]

Intercellular roles and location: intracellular